An enzyme

[Reaction]
* NAD(P)H + H+ + 2 ferrileghemoglobin = NAD(P)+ + 2 ferroleghemoglobin

[Reactions in KEGG]
* NADH + 2 Ferrileghemoglobin <=> NAD+ + 2 Ferroleghemoglobin + H+ (R00101)
* NADPH + 2 Ferrileghemoglobin <=> NADP+ + 2 Ferroleghemoglobin + H+ (R00109)

[Substrates]
* NADH; NADPH; H+; ferrileghemoglobin

[Products]
* NAD+; NADP+; ferroleghemoglobin

Name of this enzyme: leghemoglobin reductase
EC 1.6.2.6
Class: Oxidoreductases > Acting on NADH or NADPH > With a heme protein as acceptor
Systematic name: NAD(P)H:ferrileghemoglobin oxidoreductase
Also called: ferric leghemoglobin reductase

[Orthologs]
* leghemoglobin reductase (FLBR, K28782)

[History]
* EC 1.6.2.6 created 1989

[References]
* Saari LL and Klucas RV. Ferric leghemoglobin reductase from soybean root nodules. Arch Biochem Biophys 231:102-13 (1984) PMID:6539095
